EC 3.1.1.81: quorum-quenching N-acyl-homoserine lactonase (BRENDA) (part 4 of 7)

Hiblot, J.; Bzdrenga, J.; Champion, C.; Chabriere, E.; Elias, M. Crystal structure of VmoLac, a tentative quorum quenching lactonase from the extremophilic crenarchaeon Vulcanisaeta moutnovskia (2015), Sci. Rep., 5, 8372.
Organisms: Vulcanisaeta moutnovskia
Crystal structure: purified recombinant enzyme, with or without substrate, sitting drop vapor diffusion method, mixing of 20 mg/ml protein with different crystallization solutions, i.e. 400 mM ammonium dihydrogen phosphate plus G9 (100 mM sodium citrate, pH 5.6, 10 mM ferric chloride, and 10% v/v jeffamine M-600), C4 (100 mM sodium HEPES, pH 7.5, 800 mM sodium, and potassium dihydrogen phosphate) or E7 (100 mM Tris, pH 8.5, 1.5 M ammonium sulfate, and 12% v/v glycerol) in a 2:1 and 1:1 protein to reservoir ratio. The crystals from the G9 and E7 conditions have the same P64 space group and the ones issued from the C4 condition have an alternative P622 group space. The crystals from E7 are soaked into the well solution supplemented by 2 mM of substrate N-oxodecanoyl-DL-homoserine lactone for 1 min prior to flash cooling, crystal growth at °C, 2 weeks, X-ray diffraction structure determination and analysis at 1.8-2.35 A resolution, molecular replacement using the SsoPox structure as a starting template (PDB ID 2vc5), modelling
Cloning: gene VMUT_2255, phylogenetic analysis and sequence comparisons, recombinant enzyme expression in Escherichia coli strain BL21(DE3)-pGro7/GroEL
Names used: cf. EC 3.1.8.1; quorum quenching lactonase; VmoLac; VMUT_2255
kcat/KM Value [1/(mM*s)]: 1.88 (pH 8.0, 25°C, recombinant enzyme); 2.04 (pH 8.0, 25°C, recombinant enzyme); 2.25 (pH 8.0, 25°C, recombinant enzyme); 2.52 (pH 8.0, 25°C, recombinant enzyme); 5.53 (pH 8.0, 25°C, recombinant enzyme); 30.28 (pH 8.0, 25°C, recombinant enzyme); 31.25 (pH 8.0, 25°C, recombinant enzyme); 33.47 (pH 8.0, 25°C, recombinant enzyme); 72.88 (pH 8.0, 25°C, recombinant enzyme); 73.83 (pH 8.0, 25°C, recombinant enzyme); 76.19 (pH 8.0, 25°C, recombinant enzyme); 578.86 (pH 8.0, 25°C, recombinant enzyme); 946.6 (pH 8.0, 25°C, recombinant enzyme)

Gao, A.; Mei, G.Y.; Liu, S.; Wang, P.; Tang, Q.; Liu, Y.P.; Wen, H.; An, X.M.; Zhang, L.Q.; Yan, X.X.; Liang, D.C. High-resolution structures of AidH complexes provide insights into a novel catalytic mechanism for N-acyl homoserine lactonase (2013), Acta Crystallogr. Sect. D, 69, 82-91.
Organisms: Ochrobactrum sp. T63
Protein: aidH (D2J2T6)
Substrates and products: N-(3-hydroxy-dodecanoyl)-L-homoserine lactone + H2O -> N-(3-hydroxy-dodecanoyl)-L-homoserine (relative activity: 91.9%); N-(3-oxo-decanoyl)-L-homoserine lactone + H2O -> N-(3-oxo-decanoyl)-L-homoserine (relative activity: 97.3%); N-(3-oxo-dodecanoyl)-L-homoserine lactone + H2O -> N-(3-oxo-dodecanoyl)-L-homoserine (relative activity: 83.3%); N-(3-oxo-N-hexanoyl)-L-homoserine lactone + H2O -> N-(3-oxo-N-hexanoyl)-L-homoserine (relative activity: 97.2%); N-(3-oxo-octanoyl)-L-homoserine lactone + H2O -> N-(3-oxo-octanoyl)-L-homoserine (relative activity: 100%); N-(3-oxo-tetradecanoyl)-L-homoserine lactone + H2O -> N-(3-oxo-tetradecanoyl)-L-homoserine (relative activity: 95.4%); N-decanoyl-L-homoserine lactone + H2O -> N-decanoyl-L-homoserine (relative activity: 95.6%); N-dodecanoyl-L-homoserine lactone + H2O -> N-dodecanoyl-L-homoserine (relative activity: 89.7%); N-hexanoyl-L-homoserine lactone + H2O -> N-hexanoyl-L-homoserine (relative activity: 99.6%); N-octanoyl-L-homoserine lactone + H2O -> N-octanoyl-L-homoserine (relative activity: 98.9%)
Variants: E219G (activity with substrate N-(3-oxo-octanoyl)-L-homoserine lactone: 9.1%, activity with substrate N-dodecanoyl-L-homoserine lactone: 25.7%, crystal structure determined at 1.33 A); F138G (activity with substrate N-(3-oxo-octanoyl)-L-homoserine lactone: 97.3%, activity with substrate N-dodecanoyl-L-homoserine lactone: 100%); F189G (activity with substrate N-(3-oxo-octanoyl)-L-homoserine lactone: 88.8%, activity with substrate N-dodecanoyl-L-homoserine lactone: 86%); F192G (activity with substrate N-(3-oxo-octanoyl)-L-homoserine lactone: 77.8%, activity with substrate N-dodecanoyl-L-homoserine lactone: 71.7%); F221G (activity with substrate N-(3-oxo-octanoyl)-L-homoserine lactone: 72.7%, activity with substrate N-dodecanoyl-L-homoserine lactone: 77.8%); H248G (mutant shows no activity); L103G (activity with substrate N-(3-oxo-octanoyl)-L-homoserine lactone: 77.2%, activity with substrate N-dodecanoyl-L-homoserine lactone: 78.5%); M144G (activity with substrate N-(3-oxo-octanoyl)-L-homoserine lactone: 98.7%, activity with substrate N-dodecanoyl-L-homoserine lactone: 82.2%); M188G (activity with substrate N-(3-oxo-octanoyl)-L-homoserine lactone: 99.2%, activity with substrate N-dodecanoyl-L-homoserine lactone: 68.2%); M77G (activity with substrate N-(3-oxo-octanoyl)-L-homoserine lactone: 92.2%, activity with substrate N-dodecanoyl-L-homoserine lactone: 80.4%); N33G (activity with substrate N-(3-oxo-octanoyl)-L-homoserine lactone: 96.5%, activity with substrate N-dodecanoyl-L-homoserine lactone: 92.1%); S102G (mutant shows no activity, crystal structure determined at 1.33 A); Y160G (activity with substrate N-(3-oxo-octanoyl)-L-homoserine lactone: no activity, activity with substrate N-dodecanoyl-L-homoserine lactone: 10.3%)
pH optimum: 7 (assay at)
Temperature optimum: 37 °C (assay at)
Crystal structure: crystal structure of AidH at 1.29 A resolution and the structures of AidH-C4-HS (N-butanoyl homoserine), mutant S102G AidH-C6-HSL (N-hexanoyl homoserine lactone) and mutant E219G AidH-C6-HS (N-hexanoyl homoserine) complexes at resolutions of 1.09, 1.33 and 1.11 A, respectively, are determined
Cloning: expressed in Escherichia coli as a His-tagged fusion protein
Purification: using Ni-NTA chromatography
Names used: AidH

Pedroza, C.; Flórez, A.; Ruiz, O.; Orduz, S. Enzymatic hydrolysis of molecules associated with bacterial quorum sensing using an acyl homoserine lactonase from a novel Bacillus thuringiensis strain (2014), Antonie van Leeuwenhoek, 105, 253-264.
Organisms: Bacillus thuringiensis
Substrates and products: N-butanoyl-DL-homoserine lactone + H2O -> N-butanoyl-DL-homoserine (relative activity: 190%); N-heptanoyl-DL-homoserine lactone + H2O -> N-heptanoyl-DL-homoserine (relative activity: 73%); N-hexanoyl-DL-homoserine lactone + H2O -> N-hexanoyl-DL-homoserine (relative activity: 100%); N-octanoyl-DL-homoserine lactone + H2O -> N-octanoyl-DL-homoserine (relative activity: 457%)
Metals and ions: Al3+ (strongly inhibits enzymatic activity); Cu2+ (abolishes enzymatic activity); Fe2+ (inhibits enzymatic activity); K+ (weakly inhibits eznymatic activity); Mg2+ (inhibits enzymatic activity); Mn2+ (inhibits enzymatic activity); Pb2+ (inhibits enzymatic activity)
KM: 0.5 mM for N-butanoyl-DL-homoserine lactone (pH 7.4, 32°C); 0.86 mM for N-hexanoyl-DL-homoserine lactone (pH 7.4, 32°C); 3.81 mM for N-octanoyl-DL-homoserine lactone (pH 7.4, 32°C); 8.84 mM for N-heptanoyl-DL-homoserine lactone (pH 7.4, 32°C)
kcat: 0.00549 s-1 for N-butanoyl-DL-homoserine lactone (pH 7.4, 32°C); 0.0102 s-1 for N-hexanoyl-DL-homoserine lactone (pH 7.4, 32°C); 0.0235 s-1 for N-heptanoyl-DL-homoserine lactone (pH 7.4, 32°C); 0.0446 s-1 for N-octanoyl-DL-homoserine lactone (pH 7.4, 32°C)
kcat/KM: 0.00266 mM-1 s-1 for N-heptanoyl-DL-homoserine lactone (pH 7.4, 32°C); 0.0109 mM-1 s-1 for N-butanoyl-DL-homoserine lactone (pH 7.4, 32°C); 0.0117 mM-1 s-1 for N-octanoyl-DL-homoserine lactone (pH 7.4, 32°C); 0.0119 mM-1 s-1 for N-hexanoyl-DL-homoserine lactone (pH 7.4, 32°C)
Molecular weight: 28000 Da (SDS-PAGE)
pH optimum: 8
pH range: 6-9 (reduced activity at pH 6)
Temperature optimum: 30 °C
Temperature range: 30-70 °C (enzyme shows reduced activity at 70°C)
Thermal stability: 30-70 °C
Cloning: expressed in Escherichia coli
Purification: using Ni-NTA chromatography
Names used: AHL

Ochiai, S.; Yasumoto, S.; Morohoshi, T.; Ikeda, T. AmiE, a novel N-acylhomoserine lactone acylase belonging to the amidase family, from the activated sludge isolate Acinetobacter sp. Ooi24 (2014), Appl. Environ. Microbiol., 80, 6919-6925.
Organisms: Acinetobacter sp.
Substrates and products: N-decanoyl-L-homoserine lactone + H2O -> N-decanoyl-L-homoserine (highest activity); N-dodecanoyl-L-homoserine lactone + H2O -> N-dodecanoyl-L-homoserine; N-octanoyl-L-homoserine lactone + H2O -> N-octanoyl-L-homoserine
pH optimum: 7.4 (assay at)
Temperature optimum: 30 °C (assay at)
Cloning: expressed in Escherichia coli
Names used: AHL; AmiE

Liu, C.F.; Liu, D.; Momb, J.; Thomas, P.W.; Lajoie, A.; Petsko, G.A.; Fast, W.; Ringe, D. A phenylalanine clamp controls substrate specificity in the quorum-quenching metallo-gamma-lactonase from Bacillus thuringiensis (2013), Biochemistry, 52, 1603-1610.
Organisms: Bacillus thuringiensis
Protein: aiiA (A3FJ64)
Substrates and products: N-decanoyl-L-homoserine lactone + H2O -> N-decanoyl-L-homoserine; N-heptanoyl-L-homoserine lactone + H2O -> N-heptanoyl-L-homoserine; N-hexanoyl-L-homoserine lactone + H2O -> N-hexanoyl-L-homoserine; N-octanoyl-L-homoserine lactone + H2O -> N-octanoyl-L-homoserine; N-pentanoyl-L-homoserine lactone + H2O -> N-pentanoyl-L-homoserine
KM: 0.14 mM for N-decanoyl-L-homoserine lactone (pH 7.5, temperature not specified in the publication, wild-type); 0.15 mM for N-decanoyl-L-homoserine lactone (pH 7.5, temperature not specified in the publication, mutant F107W); 0.18 mM for N-octanoyl-L-homoserine lactone (pH 7.5, temperature not specified in the publication, wild-type); 0.26 mM for N-octanoyl-L-homoserine lactone (pH 7.5, temperature not specified in the publication, mutant F64C/F68C, presence of DTT); 0.3 mM for N-heptanoyl-L-homoserine lactone (pH 7.5, temperature not specified in the publication, wild-type); 0.7 mM for N-octanoyl-L-homoserine lactone (pH 7.5, temperature not specified in the publication, mutant F64C/F68C, absence of DTT); 0.7 mM for N-octanoyl-L-homoserine lactone (pH 7.5, temperature not specified in the publication, wild-type, presence of DTT); 0.8 mM for N-octanoyl-L-homoserine lactone (pH 7.5, temperature not specified in the publication, mutant F107W); 1.6 mM for N-heptanoyl-L-homoserine lactone (pH 7.5, temperature not specified in the publication, mutant F107W); 1.8 mM for N-pentanoyl-L-homoserine lactone (pH 7.5, temperature not specified in the publication, mutant F64C/F68C, presence of DTT); 2.1 mM for N-hexanoyl-L-homoserine lactone (pH 7.5, temperature not specified in the publication, wild-type); 3 mM for N-pentanoyl-L-homoserine lactone (pH 7.5, temperature not specified in the publication, wild-type); 4.5 mM for N-pentanoyl-L-homoserine lactone (pH 7.5, temperature not specified in the publication, mutant F64C/F68C, absence of DTT); 6 mM for N-pentanoyl-L-homoserine lactone (pH 7.5, temperature not specified in the publication, mutant F107W); 6 mM for N-pentanoyl-L-homoserine lactone (pH 7.5, temperature not specified in the publication, wild-type, presence of DTT); 10 mM for N-hexanoyl-L-homoserine lactone (pH 7.5, temperature not specified in the publication, mutant F107W)
kcat: 0.08 s-1 for N-pentanoyl-L-homoserine lactone (pH 7.5, temperature not specified in the publication, mutant F107W); 0.257 s-1 for N-hexanoyl-L-homoserine lactone (pH 7.5, temperature not specified in the publication, mutant F107W); 0.3 s-1 for N-heptanoyl-L-homoserine lactone (pH 7.5, temperature not specified in the publication, mutant F107W); 0.32 s-1 for N-decanoyl-L-homoserine lactone (pH 7.5, temperature not specified in the publication, mutant F107W); 0.46 s-1 for N-octanoyl-L-homoserine lactone (pH 7.5, temperature not specified in the publication, mutant F107W); 0.83 s-1 for N-octanoyl-L-homoserine lactone (pH 7.5, temperature not specified in the publication, mutant F64C/F68C, absence of DTT); 3-6 s-1 for N-hexanoyl-L-homoserine lactone (pH 7.5, temperature not specified in the publication, wild-type); 3 s-1 for N-pentanoyl-L-homoserine lactone (pH 7.5, temperature not specified in the publication, mutant F64C/F68C, absence of DTT); 6.1 s-1 for N-pentanoyl-L-homoserine lactone (pH 7.5, temperature not specified in the publication, mutant F64C/F68C, presence of DTT); 8.2 s-1 for N-octanoyl-L-homoserine lactone (pH 7.5, temperature not specified in the publication, mutant F64C/F68C, presence of DTT); 34 s-1 for N-octanoyl-L-homoserine lactone (pH 7.5, temperature not specified in the publication, wild-type); 34 s-1 for N-heptanoyl-L-homoserine lactone (pH 7.5, temperature not specified in the publication, wild-type); 43 s-1 for N-pentanoyl-L-homoserine lactone (pH 7.5, temperature not specified in the publication, wild-type); 45 s-1 for N-pentanoyl-L-homoserine lactone (pH 7.5, temperature not specified in the publication, wild-type, presence of DTT); 54 s-1 for N-decanoyl-L-homoserine lactone (pH 7.5, temperature not specified in the publication, wild-type); 57 s-1 for N-octanoyl-L-homoserine lactone (pH 7.5, temperature not specified in the publication, wild-type, presence of DTT)
kcat/KM: 0.012 mM-1 s-1 for N-pentanoyl-L-homoserine lactone (pH 7.5, temperature not specified in the publication, mutant F107W); 0.026 mM-1 s-1 for N-hexanoyl-L-homoserine lactone (pH 7.5, temperature not specified in the publication, mutant F107W); 0.19 mM-1 s-1 for N-heptanoyl-L-homoserine lactone (pH 7.5, temperature not specified in the publication, mutant F107W); 0.58 mM-1 s-1 for N-octanoyl-L-homoserine lactone (pH 7.5, temperature not specified in the publication, mutant F107W); 0.67 mM-1 s-1 for N-pentanoyl-L-homoserine lactone (pH 7.5, temperature not specified in the publication, mutant F64C/F68C, absence of DTT); 1.2 mM-1 s-1 for N-octanoyl-L-homoserine lactone (pH 7.5, temperature not specified in the publication, mutant F64C/F68C, absence of DTT); 2.1 mM-1 s-1 for N-decanoyl-L-homoserine lactone (pH 7.5, temperature not specified in the publication, mutant F107W); 3.4 mM-1 s-1 for N-pentanoyl-L-homoserine lactone (pH 7.5, temperature not specified in the publication, mutant F64C/F68C, presence of DTT); 7.5 mM-1 s-1 for N-pentanoyl-L-homoserine lactone (pH 7.5, temperature not specified in the publication, wild-type, presence of DTT); 14 mM-1 s-1 for N-pentanoyl-L-homoserine lactone (pH 7.5, temperature not specified in the publication, wild-type); 17 mM-1 s-1 for N-hexanoyl-L-homoserine lactone (pH 7.5, temperature not specified in the publication, wild-type); 32 mM-1 s-1 for N-octanoyl-L-homoserine lactone (pH 7.5, temperature not specified in the publication, mutant F64C/F68C, presence of DTT); 81 mM-1 s-1 for N-octanoyl-L-homoserine lactone (pH 7.5, temperature not specified in the publication, wild-type, presence of DTT); 110 mM-1 s-1 for N-heptanoyl-L-homoserine lactone (pH 7.5, temperature not specified in the publication, wild-type); 190 mM-1 s-1 for N-octanoyl-L-homoserine lactone (pH 7.5, temperature not specified in the publication, wild-type); 390 mM-1 s-1 for N-decanoyl-L-homoserine lactone (pH 7.5, temperature not specified in the publication, wild-type)
Variants: F107W (crystal structure of AiiA F107W mutant determined in the presence and absence of N-decanoyl- L-homoserine is reported. Mutant shows lower catalytic activity for all substrates tested. Catalytic efficacies (kcat/Km) decrease by 2 to 3 orders of magnitude with N-pentanoyl-L-homoserine lactone displaying the highest decrease); F64C/F68C (in the absence of DTT, the enzymatic activity of F64C/F68C AiiA is impaired as compared to that of the wild-type enzyme, and this reduction is more severe for the long N-octanoyl-L-homoserine lactone substrate than for the short N-pentanoyl-L-homoserine lactone substrate. The kcat value is decreased by 14 and 41fold and the KM by 2 and 4fold, resulting in 21 and 158fold decreases in kcat/KM for the N-pentanoyl-L-homoserine lactone and N-octanoyl-L-homoserine lactone substrates, respectively. The addition of DTT not only partially restores enzyme activity but also recovers the characteristic substrate specificity of the wild-type enzyme)
pH optimum: 7.5 (assay at)
Crystal structure: crystal structure of AiiA F107W mutant determined in the presence and absence of N-decanoyl- L-homoserine is reported
Cloning: expressed in Escherichia coli
Names used: AiiA; autoinducer inactivator A

Vinoj, G.; Vaseeharan, B.; Thomas, S.; Spiers, A.; Shanthi, S. Quorum-quenching activity of the AHL-lactonase from Bacillus licheniformis DAHB1 inhibits Vibrio biofilm formation in vitro and reduces shrimp intestinal colonisation and mortality (2014), Mar. Biotechnol., 16, 707-715.
Organisms: Bacillus licheniformis
Substrates and products: N-(3-oxo-N-hexanoyl)-L-homoserine lactone + H2O -> N-(3-oxo-N-hexanoyl)-L-homoserine; N-(3-oxo-octanoyl)-L-homoserine lactone + H2O -> N-(3-oxo-octanoyl)-L-homoserine; N-butanoyl-L-homoserine lactone + H2O -> N-butanoyl-L-homoserine; N-decanoyl-L-homoserine lactone + H2O -> N-decanoyl-L-homoserine; N-dodecanoyl-L-homoserine lactone + H2O -> N-dodecanoyl-L-homoserine; N-hexanoyl-L-homoserine lactone + H2O -> N-hexanoyl-L-homoserine; N-octanoyl-L-homoserine lactone + H2O -> N-octanoyl-L-homoserine; N-tetradecanoyl-L-homoserine lactone + H2O -> N-tetradecanoyl-L-homoserine
Function: physiological function (purified recombinant AiiA inhibits vibrio biofilm development in a cover slip assay and significantly attenuates infection and mortality in shrimps reared in a recirculation aquaculture system)
Molecular weight: 28000 Da (calculated from cDNA)
pH optimum: 8 (assay at)
pH range: 7-8
Temperature optimum: 25 °C (assay at)
Temperature range: 30-50 °C
pH stability: 6-12 (retains more than 80% of the initial activity after incubation at pH 6.0-12.0 for 60 min)
Thermal stability: 60-80 °C (retains 90% activity after incubation at 60-80 °C for 60min)
Cloning: expressed in Escherichia coli as a His-tagged fusion protein
Purification: using Ni-NTA chromatography
Names used: AHL-lactonase; AiiA

Wang, W.Z.; Morohoshi, T.; Someya, N.; Ikeda, T. Diversity and distribution of N-acylhomoserine lactone (AHL)-degrading activity and AHL-lactonase (AiiM) in genus microbacterium (2012), Microbes Environ., 27, 330-333.
Organisms: Microbacterium sp., Microbacterium testaceum
Protein: strain StLB014, strain StLB016, strain StLB018, strain StLB069 [Microbacterium sp.]; strain StLB037, strain StLB054, strain StLB056, strain StLB100, strain StLB106 [Microbacterium testaceum]
Substrates and products: N-(3-oxo-decanoyl)-L-homoserine lactone + H2O -> N-(3-oxo-decanoyl)-L-homoserine [Microbacterium sp., Microbacterium testaceum]; N-(3-oxo-N-hexanoyl)-L-homoserine lactone + H2O -> N-(3-oxo-N-hexanoyl)-L-homoserine [Microbacterium sp., Microbacterium testaceum]; N-decanoyl-L-homoserine lactone + H2O -> N-decanoyl-L-homoserine [Microbacterium sp., Microbacterium testaceum]; N-dodecanoyl-L-homoserine lactone + H2O -> N-dodecanoyl-L-homoserine [Microbacterium sp., Microbacterium testaceum]; N-hexanoyl-L-homoserine lactone + H2O -> N-hexanoyl-L-homoserine [Microbacterium sp., Microbacterium testaceum]
Cloning: expressed in Escherichia coli [Microbacterium sp., Microbacterium testaceum]
Names used: AHL [Microbacterium sp., Microbacterium testaceum]; AiiM [Microbacterium sp., Microbacterium testaceum]

Hanano, A.; Harba, M.; Al-Ali, M.; Ammouneh, H. Silencing of Erwinia amylovora sy69 AHL-quorum sensing by a Bacillus simplex AHL-inducible aiiA gene encoding a zinc-dependent N-acyl-homoserine lactonase (2014), Plant Pathol., 63, 773-783.
Organisms: Peribacillus simplex
Substrates and products: N-(3-oxo-N-hexanoyl)-L-homoserine lactone + H2O -> N-(3-oxo-N-hexanoyl)-L-homoserine (relative activity: 97.2%); N-(3-oxo-octanoyl)-L-homoserine lactone + H2O -> N-(3-oxo-octanoyl)-L-homoserine (relative activity: 100%); N-butanoyl-L-homoserine lactone + H2O -> N-butanoyl-L-homoserine (weak substrate); N-hexanoyl-L-homoserine lactone + H2O -> N-hexanoyl-L-homoserine; N-octanoyl-L-homoserine lactone + H2O -> N-octanoyl-L-homoserine (relative activity: 98.9%)
Metals and ions: Zn2+ (required)
Function: physiological function (AHL-lactonase inhibits multiplication of the N-(3-oxo-N-hexanoyl) L-homoserine lactone-producing plant pathogen Erwinia amylovora sy69 both in vitro and in planta)
Expression: up-regulated (expression of the aiiA gene is significantly up-regulated by 3-oxo-AHL)
Molecular weight: 28000 Da (SDS-PAGE)
Temperature optimum: 28 °C (assay at)
Cloning: expressed in Escherichia coli as a His-tagged fusion protein
Purification: using Ni-NTA chromatography
Names used: AHL-lactonase; AiiA

Ghani, N.A.; Norizan, S.N.; Chan, X.Y.; Yin, W.F.; Chan, K.G. Labrenzia sp. BM1: a quorum quenching bacterium that degrades N-acyl homoserine lactones via lactonase activity (2014), Sensors, 14, 11760-11769.
Organisms: Labrenzia sp. BM1
Substrates and products: N-(3-hydroxyhexanoyl)-L-homoserine lactone + H2O -> N-(3-hydroxyhexanoyl)-L-homoserine; N-(3-oxo-N-hexanoyl)-L-homoserine lactone + H2O -> N-(3-oxo-N-hexanoyl)-L-homoserine; N-hexanoyl-L-homoserine lactone + H2O -> N-hexanoyl-L-homoserine
Temperature optimum: 28 °C (assay at)
Names used: AidH

Ghani, N.; Sulaiman, J.; Ismail, Z.; Chan, X.; Yin, W.; Chan, K. Rhodotorula Mucilaginosa, a quorum quenching yeast exhibiting lactonase activity isolated from a tropical shoreline (2014), Sensors, 14, 6463-6473.
Organisms: Rhodotorula mucilaginosa
Substrates and products: N-(3-hydroxyhexanoyl)-L-homoserine lactone + H2O -> N-(3-hydroxyhexanoyl)-L-homoserine; N-(3-oxo-N-hexanoyl)-L-homoserine lactone + H2O -> N-(3-oxo-N-hexanoyl)-L-homoserine; N-hexanoyl-L-homoserine lactone + H2O -> N-hexanoyl-L-homoserine
Temperature optimum: 28 °C (assay at)
Crystal structure: crystal structure of AidH at 1.29 A resolution and the structures of AidH-C4-HS (N-butanoyl-L-homoserine), mutant S102G AidH-C6-HSL (N-hexanoyl-L-homoserine lactone) and mutant E219G AidH-C6-HS (N-hexanoyl-L-homoserine) complexes at resolutions of 1.09, 1.33 and 1.11 A, respectively, are determined
Cloning: expressed in Escherichia coli as a His-tagged fusion protein
Purification: using Ni-NTA chromatography
Names used: AHL-lactonase

Bergonzi, C.; Schwab, M.; Elias, M. The quorum-quenching lactonase from Geobacillus caldoxylosilyticus purification, characterization, crystallization and crystallographic analysis (2016), Acta Crystallogr. Sect. F, 72, 681-686 .
Organisms: Parageobacillus caldoxylosilyticus, Parageobacillus caldoxylosilyticus NBRC 107762
Protein: A0A023DFE8 [Parageobacillus caldoxylosilyticus, Parageobacillus caldoxylosilyticus NBRC 107762]
Substrates and products: N-3-oxododecanoyl-L-homoserine lactone + H2O -> N-3-oxododecanoyl-L-homoserine [Parageobacillus caldoxylosilyticus, Parageobacillus caldoxylosilyticus NBRC 107762]; N-butyryl-L-homoserine lactone + H2O -> N-butyryl-L-homoserine [Parageobacillus caldoxylosilyticus, Parageobacillus caldoxylosilyticus NBRC 107762]; N-decanoyl-L-homoserine lactone + H2O -> N-decanoyl-L-homoserine [Parageobacillus caldoxylosilyticus, Parageobacillus caldoxylosilyticus NBRC 107762]; N-hexanoyl-L-homoserine lactone + H2O -> N-hexanoyl-L-homoserine [Parageobacillus caldoxylosilyticus, Parageobacillus caldoxylosilyticus NBRC 107762]
KM: 0.00145 mM for N-decanoyl-L-homoserine lactone (pH 8.3, 25°C) [Parageobacillus caldoxylosilyticus]; 0.00219 mM for N-3-oxododecanoyl-L-homoserine lactone (pH 8.3, 25°C) [Parageobacillus caldoxylosilyticus]; 0.00797 mM for N-hexanoyl-L-homoserine lactone (pH 8.3, 25°C) [Parageobacillus caldoxylosilyticus]; 0.229 mM for N-butyryl-L-homoserine lactone (pH 8.3, 25°C) [Parageobacillus caldoxylosilyticus]
kcat: 5.48 s-1 for N-decanoyl-L-homoserine lactone (pH 8.3, 25°C) [Parageobacillus caldoxylosilyticus]; 8.95 s-1 for N-hexanoyl-L-homoserine lactone (pH 8.3, 25°C) [Parageobacillus caldoxylosilyticus]; 9.48 s-1 for N-3-oxododecanoyl-L-homoserine lactone (pH 8.3, 25°C) [Parageobacillus caldoxylosilyticus]; 19.06 s-1 for N-butyryl-L-homoserine lactone (pH 8.3, 25°C) [Parageobacillus caldoxylosilyticus]
kcat/KM: 83.1 mM-1 s-1 for N-butyryl-L-homoserine lactone (pH 8.3, 25°C) [Parageobacillus caldoxylosilyticus]; 1123 mM-1 s-1 for N-hexanoyl-L-homoserine lactone (pH 8.3, 25°C) [Parageobacillus caldoxylosilyticus]; 3770 mM-1 s-1 for N-decanoyl-L-homoserine lactone (pH 8.3, 25°C) [Parageobacillus caldoxylosilyticus]; 4310 mM-1 s-1 for N-3-oxododecanoyl-L-homoserine lactone (pH 8.3, 25°C) [Parageobacillus caldoxylosilyticus]
Subunits: monomer (1 * 32000, SDS-PAGE) [Parageobacillus caldoxylosilyticus]
Molecular weight: 32000 Da (SDS-PAGE) [Parageobacillus caldoxylosilyticus]
Thermal stability: 75 °C (half-life: 152.5 min) [Parageobacillus caldoxylosilyticus]
Crystal structure: sitting-drop vapor-diffusion method, X-ray diffraction data collection to 1.6 A resolution [Parageobacillus caldoxylosilyticus]
Cloning: expression in Escherichia coli strain BL21 (DE3)-pGro7/GroEL [Parageobacillus caldoxylosilyticus]

Bergonzi, C.; Schwab, M.; Chabriere, E.; Elias, M. The quorum-quenching lactonase from Alicyclobacter acidoterrestris purification, kinetic characterization, crystallization and crystallographic analysis (2017), Acta Crystallogr. Sect. F, 73, 476-480 .
Organisms: Alicyclobacillus acidoterrestris
Protein: K1I37_05175 (T0BMH6)
Substrates and products: N-3-oxododecanoyl-L-homoserine lactone + H2O -> N-3-oxododecanoyl-L-homoserine; N-butanoyl-L-homoserine lactone + H2O -> N-butanoyl-L-homoserine; N-decanoyl-L-homoserine lactone + H2O -> N-decanoyl-L-homoserine; N-hexanoyl-L-homoserine lactone + H2O -> N-hexanoyl-L-homoserine
KM: 0.0105 mM for N-butanoyl-L-homoserine lactone (pH 8.3, 25°C); 0.014 mM for N-3-oxododecanoyl-L-homoserine lactone (pH 8.3, 25°C); 0.0496 mM for N-decanoyl-L-homoserine lactone (pH 8.3, 25°C); 0.0827 mM for N-hexanoyl-L-homoserine lactone (pH 8.3, 25°C)
kcat: 5.03 s-1 for N-3-oxododecanoyl-L-homoserine lactone (pH 8.3, 25°C); 5.13 s-1 for N-decanoyl-L-homoserine lactone (pH 8.3, 25°C); 13.54 s-1 for N-butanoyl-L-homoserine lactone (pH 8.3, 25°C); 13.97 s-1 for N-hexanoyl-L-homoserine lactone (pH 8.3, 25°C)
kcat/KM: 0.103 mM-1 s-1 for N-decanoyl-L-homoserine lactone (pH 8.3, 25°C); 0.169 mM-1 s-1 for N-hexanoyl-L-homoserine lactone (pH 8.3, 25°C); 0.36 mM-1 s-1 for N-3-oxododecanoyl-L-homoserine lactone (pH 8.3, 25°C); 1.29 mM-1 s-1 for N-butanoyl-L-homoserine lactone (pH 8.3, 25°C)
Subunits: monomer (1 * 32500, SDS-PAGE)
Molecular weight: 32500 Da (SDS-PAGE)
Thermal stability: 58 °C (Tm-value)
Crystal structure: sitting-drop vapor diffusion, X-ray diffraction data collected at 1.65 A resolution
Cloning: expression in Escherichia coli
Names used: AaL; quorum-quenching lactonase

Tripathy, R.K.; Aggarwal, G.; Bajaj, P.; Kathuria, D.; Bharatam, P.V.; Pande, A.H. Towards understanding the catalytic mechanism of human paraoxonase 1 experimental and in silico mutagenesis studies (2017), Appl. Biochem. Biotechnol., 182, 1642-1662 .
Organisms: Homo sapiens
Protein: PON1 (P27169)
Natural substrates and products: the h-PON1 can hydrolyze (and inactivate) a variety of substrates including aryl esters, thioesters, phosphotriesters, carbonates, lactones and thiolactones, and its various hydrolytic activities can be broadly grouped into three categories, namely arylesterase, organophosphatase, and lactonase. The native activity of h-PON1 seems to be lactonase. Polymorphism at position 192 plays an important role in determining the substrate specificity and catalytic efficiency of the enzyme
Substrates and products: delta valerolactone + H2O -> valerate; homo-L-cysteine thiolactone + H2O -> homo-L-cysteine; h-PON1 enzyme is also active with diethyl-paraoxon, diisopropyl fluorophosphate and chlorpyrifos-oxon, cf. EC 3.1.8.1 and EC 3.1.8.2; N-3-oxodecanoyl-DL-homoserine lactone + H2O -> N-3-oxodecanoyl-DL-homoserine (the N-oxodecanoyl-DL-homoserine lactone-hydrolyzing activity of recombinant h-PON1 enzyme is determined by using a recombinant quorum-sensing reporter Escherichia coli strain)
Metals and ions: Ca2+ (required for catalysis)
Inhibitors (-): 2-hydroxyquinoline (a specific reversible competitive inhibitor of h-PON1 that is known to bind in the active site of the enzyme and inhibit the hydrolytic activities of the enzyme)
Function: h-PON1 is a polymorphic enzyme. Molecular docking analysis, homology modelling, overview; physiological function (the h-PON1 can hydrolyze (and inactivate) a variety of substrates including aryl esters, thioesters, phosphotriesters, carbonates, lactones and thiolactones, and its various hydrolytic activities can be broadly grouped into three categories, namely arylesterase, organophosphatase and lactonase. It has been suggested that the native activity of h-PON1 is lactonase. Polymorphism at position 192 plays an important role in determining the substrate specificity and catalytic efficiency of the enzyme. The enzyme has been shown to possess anti-inflammatory, anti-oxidative, anti-diabetic and quorum sensor-hydrolyzing activities. It is proposed that the lactonase activity of enzyme is important for these defensive roles)
Source tissue: serum
Variants: H115W/R192K (site-directed mutagenesis, the mutant shows altered substrate specificity compared to wild-type); H115W/R192K/A137T (site-directed mutagenesis, the mutant shows altered substrate specificity compared to wild-type); H115W/R192K/A137T/D94H/S211T (site-directed mutagenesis, the mutant shows altered substrate specificity compared to wild-type); H115W/R192K/A137T/L130F (site-directed mutagenesis, the mutant shows altered substrate specificity compared to wild-type); H115W/R192K/A137T/M127I/D263H (site-directed mutagenesis, the mutant shows altered substrate specificity compared to wild-type); H115W/R192K/A137T/S81R/P165A (site-directed mutagenesis, the mutant shows altered substrate specificity compared to wild-type); L55M (natural polymorphism, the polymorphism at the 55th position of h-PON1 does not affect the catalytic properties of the enzyme); the h-PON1 is a polymorphic enzyme, and two polymorphisms are reported in the coding region of the enzyme: one at position 55 (Leu/Met) and the other at position 192 (Arg/Gln). It is observed that the polymorphism at the 55th position of h-PON1 does not affect the catalytic properties of the enzyme, while polymorphism at position 192 plays an important role in determining the substrate specificity and catalytic efficiency of the enzyme. Random mutagenesis approach to increase the organophosphate (OP)-hydrolyzing activity of recombinant h-PON1, and mutant screening for OP-hydrolyzing activity. The mutants show a 10-340fold increased organophosphate-hydrolyzing activity against different organophosphate substrates but also exhibit differential lactonase and arylesterase activities compared to the wild-type; R192E (natural polymorphism, polymorphism at position 192 plays an important role in determining the substrate specificity and catalytic efficiency of the enzyme)
Subunits: x * 45000, about, SDS-PAGE; features observed in the structure of PON1, i.e. the six-bladed beta-propeller scaffold, the three alpha-helices at the top of the propeller and the putative calcium-binding residues, are well conserved in the modelled structures
pH optimum: 8 (assay at)
Temperature optimum: 25 °C (assay at)
Cloning: gene PON1, recombinant expression of His-tagged wild-type and mutant enzymes in Escherichia coli strain BL21(DE3)
Purification: recombinant His-tagged wild-type and mutant enzymes from Escherichia coli strain BL21(DE3) by nickel affinity chromatography
Names used: h-PON1; human paraoxonase 1; cf. EC 3.1.8.1 and EC 3.1.8.2; paraoxonase 1; quorum-sensing lactonase

Tang, K.; Su, Y.; Brackman, G.; Cui, F.; Zhang, Y.; Shi, X.; Coenye, T.; Zhang, X. MomL, a novel marine-derived N-Acyl homoserine lactonase from Muricauda olearia (2015), Appl. Environ. Microbiol., 81, 774-782 .
Organisms: Muricauda olearia, Muricauda olearia Th120
Protein: A0A0A1EIU0 [Muricauda olearia, Muricauda olearia Th120]
Substrates and products: N-3-oxododecanoyl-L-homoserine lactone + H2O -> N-3-oxododecanoyl-L-homoserine [Muricauda olearia, Muricauda olearia Th120]; N-3-oxohexanoyl-L-homoserine lactone + H2O -> N-3-oxohexanoyl-L-homoserine [Muricauda olearia, Muricauda olearia Th120]; N-3-oxooctanoyl-L-homoserine lactone + H2O -> N-3-oxooctanoyl-L-homoserine [Muricauda olearia, Muricauda olearia Th120]; N-butyryl-L-homoserine lactone + H2O -> N-butyryl-L-homoserine [Muricauda olearia]; N-dodecanoyl-L-homoserine lactone + H2O -> N-dodecanoyl-L-homoserine [Muricauda olearia]; N-hexanoyl-L-homoserine lactone + H2O -> N-hexanoyl-L-homoserine [Muricauda olearia, Muricauda olearia Th120]; N-octanoyl-L-homoserine lactone + H2O -> N-octanoyl-L-homoserine [Muricauda olearia, Muricauda olearia Th120]
Metals and ions: Ca2+ (0.1 mM, 1.4fold activation) [Muricauda olearia]; Co2+ (0.1 mM, 1.5fold activation) [Muricauda olearia]; Mg2+ (0.1 mM, 1.5fold activation. The purified MomL contains 0.57 equivalents of magnesium when the medium is not supplemented with extra metal ions. When the growth medium is supplemented with ZnCl2 (0.2 mM), the molar ratios of purified MomL to zinc and magnesium are determined to be 1.67 and 0.23 equivalents) [Muricauda olearia]
Inhibitors (-): Cu2+ (0.1 mM, complete inhibition) [Muricauda olearia]; EDTA [Muricauda olearia]; Fe2+ (0.1 mM, about 80% inhibition) [Muricauda olearia]; Ni2+ (0.1 mM, about 40% inhibition) [Muricauda olearia]
KM: 0.44 mM for N-octanoyl-L-homoserine lactone (pH 7.1, 25°C) [Muricauda olearia]; 0.44 mM for N-3-oxododecanoyl-L-homoserine lactone (pH 7.1, 25°C) [Muricauda olearia]; 0.49 mM for N-3-oxooctanoyl-L-homoserine lactone (pH 7.1, 25°C) [Muricauda olearia]; 0.79 mM for N-hexanoyl-L-homoserine lactone (pH 7.1, 25°C) [Muricauda olearia]; 0.85 mM for N-butyryl-L-homoserine lactone (pH 7.1, 25°C) [Muricauda olearia]; 0.95 mM for N-3-oxohexanoyl-L-homoserine lactone (pH 7.1, 25°C) [Muricauda olearia]
kcat: 135 s-1 for N-butyryl-L-homoserine lactone (pH 7.1, 25°C) [Muricauda olearia]; 158 s-1 for N-octanoyl-L-homoserine lactone (pH 7.1, 25°C) [Muricauda olearia]; 218 s-1 for N-3-oxooctanoyl-L-homoserine lactone (pH 7.1, 25°C) [Muricauda olearia]; 224 s-1 for N-3-oxododecanoyl-L-homoserine lactone (pH 7.1, 25°C) [Muricauda olearia]; 226 s-1 for N-hexanoyl-L-homoserine lactone (pH 7.1, 25°C) [Muricauda olearia]; 293 s-1 for N-3-oxohexanoyl-L-homoserine lactone (pH 7.1, 25°C) [Muricauda olearia]
kcat/KM: 160 mM-1 s-1 for N-butyryl-L-homoserine lactone (pH 7.1, 25°C) [Muricauda olearia]; 290 mM-1 s-1 for N-hexanoyl-L-homoserine lactone (pH 7.1, 25°C) [Muricauda olearia]; 310 mM-1 s-1 for N-3-oxohexanoyl-L-homoserine lactone (pH 7.1, 25°C) [Muricauda olearia]; 360 mM-1 s-1 for N-octanoyl-L-homoserine lactone (pH 7.1, 25°C) [Muricauda olearia]; 450 mM-1 s-1 for N-3-oxooctanoyl-L-homoserine lactone (pH 7.1, 25°C) [Muricauda olearia]; 510 mM-1 s-1 for N-3-oxododecanoyl-L-homoserine lactone (pH 7.1, 25°C) [Muricauda olearia]
Localisation: extracellular [Muricauda olearia]
Molecular weight: 31000 Da (purified recombinant enzyme) [Muricauda olearia]
Temperature optimum: 40 °C [Muricauda olearia]
Temperature range: 10-60 °C (10°C: about 30% of maximal activity, 20°C: about 65% of maximal activity, 50°C: about 90% of maximal activity, 60°C: about 15% of maximal activity) [Muricauda olearia]
pH stability: 3 (3 h, about 80% loss of activity) [Muricauda olearia]; 5 (3 h, 75% loss of activity) [Muricauda olearia]; 6 (3 h, 65% loss of activity) [Muricauda olearia]; 7 (3 h, 10% loss of activity) [Muricauda olearia]; 8 (3 h, high stability) [Muricauda olearia]; 9-11 (3 h, 10% loss of activity) [Muricauda olearia]
Thermal stability: 40 °C (30 min, no loss of activity) [Muricauda olearia]; 60 °C (30 min, the enzyme retains about 30% of its activity) [Muricauda olearia]; 100 °C (30 min, the enzyme retains about 10% of its activity) [Muricauda olearia]
Cloning: Escherichia coli BL21(DE3) [Muricauda olearia]
Application: drug development (MomL significantly attenuates the virulence of Pseudomonas aeruginosa in a Caenorhabditis elegans infection model, which suggests that MomL has the potential to be used as a therapeutic agent) [Muricauda olearia]; pharmacology (MomL significantly attenuates the virulence of Pseudomonas aeruginosa in a Caenorhabditis elegans infection model, which suggests that MomL has the potential to be used as a therapeutic agent) [Muricauda olearia]
Names used: AHL lactonase [Muricauda olearia]; MomL [Muricauda olearia]